Pathway figure: The BH4 Cofactor in Nitric Oxide Synthase Activity and Cancer Progression: Two Sides of the Same Coin
Paper: The Role of the BH4 Cofactor in Nitric Oxide Synthase Activity and Cancer Progression: Two Sides of the Same Coin. Diego Assis Gonçalves, et al. Int J Mol Sci. 2021 Sep;22(17):9546. PMC8431490, F2

Caption: Tetrahydrobiopterin (BH4) biosynthesis pathway. De novo (red): BH4 is produced from guanosine-5′-triphosphate (GTP) by enzymes GTP cyclohydrolase 1 (GTPCH1), 6-pyruvoyl-tetrahydrobiopterin synthase (PTPS), and sepiapterin reductase (SR). Salvage (purple): Sepiapterin reduction into dihydrobiopterin (BH2) by SR, and BH2 conversion into BH4 by dihydrofolate reductase (DHFR). Recycling (blue): quinoid-BH2 reduction into BH4 by dihydropteridine reductase (DHPR).
